D-allose degradation: steps and enzymes across species

Class: Carbohydrate degradation. Curated in 1 organisms.

Members:
- D-allulose-6-phosphate 3-epimerase (EC 5.1.3.-), 1 protein: D-allulose 6-phosphate = keto-D-fructose 6-phosphate
- D-allose kinase (EC 2.7.1.55), 1 protein: D-allose + ATP = D-allose 6-phosphate + ADP + H(+)
